MNXR161830: Phospholipid: diacylglycerol acyltransferase (18:1(9Z)/16:1(9Z)/18:1(9Z))

Reaction: Triacylglycerol (18:1(9Z)/16:1(9Z)/18:1(9Z)) + 1-octadecanoyl-sn-glycero-3-phosphoethanolamine = Phosphatidylethanolamine (18:0/18:1(9Z)) + 1,2-Diacyl-sn-glycerol (1-(9Z)-octadecenoyl,2-(9Z)-hexadecenoyl, 18:1(9Z)/16:1(9Z))
Not balanced or not checked.
Compounds:
- Triacylglycerol (18:1(9Z)/16:1(9Z)/18:1(9Z)) (MNXM1094217; biggM:tag1819Z1619Z1819Z)
- 1-octadecanoyl-sn-glycero-3-phosphoethanolamine (MNXM722840; chebi:75036), C23H48NO7P, charge 0, SMILES CCCCCCCCCCCCCCCCCC(=O)OC[C@@H](O)COP(=O)([O-])OCC[NH3+]
- Phosphatidylethanolamine (18:0/18:1(9Z)) (MNXM146442; biggM:pe1801819Z)
- 1,2-Diacyl-sn-glycerol (1-(9Z)-octadecenoyl,2-(9Z)-hexadecenoyl, 18:1(9Z)/16:1(9Z)) (MNXM147343; biggM:12dgr1819Z1619Z)

The same reaction in each source database:
- BiGG PLDAGAT_OLE_HDE_OLE_PE_12_c (Phospholipid: diacylglycerol acyltransferase (18:1(9Z)/16:1(9Z)/18:1(9Z))): 1-Acyl-sn-glycero-3-phosphoethanolamine (n-C18:0) + Triacylglycerol (18:1(9Z)/16:1(9Z)/18:1(9Z)) = Phosphatidylethanolamine (18:0/18:1(9Z)) + 1,2-Diacyl-sn-glycerol (1-(9Z)-octadecenoyl,2-(9Z)-hexadecenoyl, 18:1(9Z)/16:1(9Z))
